ZNF337 (zinc finger protein 337)
Signalling relations curated in SPIKE. Organism: Homo sapiens.

Interacts with: ATP5F1C (IP) [PMID 16169070]; COMMD3 (IP) [PMID 16169070]; CCDC85B (Y2H) [PMID 16189514]